VAV3 (vav 3 guanine nucleotide exchange factor)
Signalling relations curated in SPIKE. Organism: Homo sapiens.

- Member of: VAVs (family)
- Interacts with: ERBB2 [PMID 16273093]; LCP2 [PMID 15708849]; PLCG1 [PMID 11094073]; ZYX (IP) [PMID 16713569]; ERBB3 [PMID 16273093]; GRB2 (Y2H) [PMID 12577067, 17145710]; SH3BP2 [PMID 14757747]; EGFR [PMID 10938113]